A KEGG ortholog group

[Pathways]
- RNA polymerase (map03020)

[Functional classification]
- KEGG Orthology (KO) > Brite Hierarchies > Protein families: genetic information processing > Transcription machinery
- Enzymes > 2. Transferases > 2.7  Transferring phosphorus-containing groups > 2.7.7  Nucleotidyltransferases > 2.7.7.6  DNA-directed RNA polymerase
- Transcription machinery > Prokaryotic type > Archaeal type > RNA polymerase > Core subunits
- RNA polymerases [br01611.html] > RNA polymerases in prokaryotes and eukaryotes

This ortholog is DNA-directed RNA polymerase subunit G.
KEGG ortholog K03052
Symbol: rpoG
EC: 2.7.7.6

[Cross-references]
- GO: 0003899

[References]
- Hirata A and Murakami KS. Archaeal RNA polymerase. Curr Opin Struct Biol 19:724-31 (2009) doi:10.1016/j.sbi.2009.10.006
